Level of organisation: Individual
Component: process increased energy expenditure (MP:0004889), action increased
Component: process Stress, Physiological (D013312), action increased
Downstream events: Abnormal, Foraging activity and behavior

Name: Increased, Energetic demands and therefore metabolic stress
Key event 1110, AOP-Wiki

Part of:
- Nosema infection increases energetic demands leading to colony loss/failure (AOP 183, as key event)